MNXR202423: reaction in the MetaNetX namespace

Reaction: 2 PMF (MNXM01) [side 1] + a dipeptide (MNXM1104002) [side 1] = 2 PMF (MNXM01) [side 2] + a dipeptide (MNXM1104002) [side 2]
Mass and charge balanced. Transport between compartments.
Compounds:
- PMF (MNXM01; mnx:PMF), H, charge 1, SMILES [H+]
- a dipeptide (MNXM1104002; chebi:90799), C4H6N2O3*2, charge 0, SMILES [*]C([NH3+])C(=O)NC([*])C(=O)[O-]

The same reaction in each source database:
- Rhea 76179: a dipeptide(out) + 2 H(+)(out) = a dipeptide(in) + 2 H(+)(in)
